# methylmercury mercuric-lyase (methane-forming)
KEGG reaction R09339

## Equation
Methylmercury + H+ <=> Methane + Mercury(2+)

## Compounds
  H+ (C00080, H)
  Mercury(2+) (C00703, Hg)
  Methane (C01438, CH4)
  Methylmercury (C18672, CH3Hg)

## Substrate-product pairs
  Methane / Methylmercury (RC02487)

## Enzymes
  alkylmercury lyase (EC 4.99.1.2)
